Curated chemical-gene interactions, Comparative Toxicogenomics Database
Organism: Homo sapiens

The compound analog results in increased activity of protein:
- NR1I3 (PMID 26231822)

The compound results in increased activity of protein:
- NR1I3 (PMID 26231822)

Interactions in context:
- the compound inhibits the reaction [Progesterone binds to PGR protein] (PMID 9144411)
- [Progesterone co-treated with the compound] results in decreased expression of PGR mRNA (PMID 9144411)

Compound: 4-hydroxy-2',4',6'-trichlorobiphenyl (MeSH C105195)
